MNXR102128: O antigen polymerase 6 periplasm

Reaction: Undecaprenyl-diphosphate-galactose-rhamnose-mannose-abequose + Undecaprenyl-diphosphate-O-antigene-6x = undecaprenyl diphosphate + Undecaprenyl-diphosphate-O-antigene-7x
Not balanced or not checked.
Compounds:
- Undecaprenyl-diphosphate-galactose-rhamnose-mannose-abequose (MNXM1094367; biggM:udcdpgalrmnmanabe)
- Undecaprenyl-diphosphate-O-antigene-6x (MNXM148552; biggM:udcdp6Oag)
- undecaprenyl diphosphate (MNXM1364680; chebi:53042), C55H92O7P2, charge 0, SMILES CC(C)=CCCC(C)=CCCC(C)=CCCC(C)=CCCC(C)=CCCC(C)=CCCC(C)=CCCC(C)=CCCC(C)=CCCC(C)=CCCC(C)=CCOP(=O)(O)OP(=O)(O)O
- Undecaprenyl-diphosphate-O-antigene-7x (MNXM148553; biggM:udcdp7Oag)

The same reaction in each source database:
- BiGG OAP6pp (O antigen polymerase 6 periplasm): H+ + Undecaprenyl diphosphate + Undecaprenyl-diphosphate-O-antigene-7x = Undecaprenyl-diphosphate-galactose-rhamnose-mannose-abequose + Undecaprenyl-diphosphate-O-antigene-6x
